Transport systems of one family in the Transporter Classification Database ().

Protein: QIN94818.1

Protein: YP_010672500.1

Protein: WAX14244.1

Protein: YP_010671898.1

Together, these records describe Family 1.M.27 (TC 1.M.27).